PPM1K: innate immunity interactions
Curated in InnateDB. Organism: Homo sapiens.

BIRC2 interacts with PPM1K (physical association). two hybrid, PMID 25416956